Data on one enzyme class from the literature (BRENDA) (part 5 of 5)
Reaction: an L-cysteine-S-conjugate + H2O = a thiol + NH3 + pyruvate

Enzyme: EC 4.4.1.13: cysteine-S-conjugate beta-lyase.
Ferla 2017, Names used: AAR [Wolbachia pipientis, Thermotoga maritima]; CBL [Escherichia coli, Candidatus Pelagibacter ubique, Wolbachia pipientis, Thermotoga maritima]; CBL/ALR [Escherichia coli, Candidatus Pelagibacter ubique, Wolbachia pipientis, Thermotoga maritima]; cystathionine beta-lyase [Escherichia coli, Candidatus Pelagibacter ubique, Wolbachia pipientis, Thermotoga maritima]; EcCBL [Escherichia coli]; MetC [Escherichia coli, Candidatus Pelagibacter ubique, Wolbachia pipientis, Thermotoga maritima]; see also EC 5.1.1.1 [Escherichia coli, Candidatus Pelagibacter ubique]; see also EC 5.1.1.1 and EC 5.1.1.3 [Wolbachia pipientis, Thermotoga maritima]; TmCBL [Thermotoga maritima]; wMelCBL [Wolbachia pipientis]